Organism: Parabacteroides distasonis (strain ATCC 8503 / DSM 20701 / CIP 104284 / JCM 5825 / NCTC 11152)

Sub-pathway: lipid IV(A) from (3R)-3-hydroxytetradecanoyl-[acyl-carrier-protein] and UDP-N-acetyl-alpha-D-glucosamine
Step 6 of 6: Tetraacyldisaccharide 4'-kinase, gene lpxK (BDI_3942), UniProt A6LIV7, EC 2.7.1.130
  a lipid A disaccharide + ATP = a lipid IVA + ADP + H(+) [RHEA:67840]
  Evidence for the pathway: by sequence model

Pathway: lipid IV(A) biosynthesis (glycolipid biosynthesis) in Parabacteroides distasonis (strain ATCC 8503 / DSM 20701 / CIP 104284 / JCM 5825 / NCTC 11152).
